EC 3.6.1.16: CDP-glycerol diphosphatase

Reaction catalysed:
- CDP-glycerol + H2O = sn-glycerol 3-phosphate + CMP + 2 H(+)
Other names: CDP-glycerol pyrophosphatase
Class: Hydrolases (EC 3.-.-.-) > Acting on acid anhydrides (EC 3.6.-.-) > In phosphorus-containing anhydrides (EC 3.6.1.-)
Rhea reactions: CDP-glycerol + H2O = sn-glycerol 3-phosphate + CMP + 2 H(+) (RHEA:21692)
Cofactors recorded on its proteins: Mn(2+) (7), Mg(2+) (2)

Swiss-Prot proteins (9 in 9 organisms):
- Arabidopsis thaliana (Mouse-ear cress): At4g24730 (Q9SB68)
- Bos taurus (Bovine): ADPRM (A7YY53)
- Danio rerio (Zebrafish) (Brachydanio rerio): adprm (Q7T291)
- Homo sapiens (Human): ADPRM (Q3LIE5)
- Mus musculus (Mouse): Adprm (Q99KS6)
- Oryza sativa subsp. japonica (Rice): Os07g0688000 (Q8H5F8)
- Rattus norvegicus (Rat): Adprm (Q5M886)
- Xenopus laevis (African clawed frog): adprm (Q7T0Q0)
- Xenopus tropicalis (Western clawed frog) (Silurana tropicalis): adprm (Q66JJ3)
